Selenocysteinyl-tRNA(Sec) biosynthesis in Escherichia coli O7:K1 (strain IAI39 / ExPEC)

Class: Aminoacyl-tRNA biosynthesis

Sub-pathway: L-seryl-tRNA(Sec) from L-serine and tRNA(Sec)
Step 1 of 1: Serine--tRNA ligase, gene serS (ECIAI39_2255), UniProt B7NM82, EC 6.1.1.11
  tRNA(Ser) + L-serine + ATP = L-seryl-tRNA(Ser) + AMP + diphosphate + H(+) [RHEA:12292]
  tRNA(Sec) + L-serine + ATP = L-seryl-tRNA(Sec) + AMP + diphosphate + H(+) [RHEA:42580]
  Location: Cytoplasm
  Function: Catalyzes the attachment of serine to tRNA(Ser). Is also able to aminoacylate tRNA(Sec) with serine, to form the misacylated tRNA L-seryl-tRNA(Sec), which will be further converted into selenocysteinyl-tRNA(Sec).
  Evidence for the pathway: by sequence model

Sub-pathway: selenocysteinyl-tRNA(Sec) from L-seryl-tRNA(Sec) (bacterial route)
Step 1 of 1: L-seryl-tRNA(Sec) selenium transferase, gene selA (ECIAI39_4109), UniProt B7NP97, EC 2.9.1.1
  L-seryl-tRNA(Sec) + selenophosphate + H(+) = L-selenocysteinyl-tRNA(Sec) + phosphate [RHEA:22728]
  Cofactors: pyridoxal 5'-phosphate
  Location: Cytoplasm
  Evidence for the pathway: by sequence model
